An enzyme

Reaction:
  cis-1,2-dihydro-3-ethylcatechol + NAD+ = 3-ethylcatechol + NADH + H+

Reactions in KEGG:
  cis-1,2-Dihydro-3-ethylcatechol + NAD+ <=> 3-Ethylcatechol + NADH + H+ (R05313)

Substrates:
  cis-1,2-dihydro-3-ethylcatechol; NAD+

Products:
  3-ethylcatechol; NADH; H+

Pathways:
  Ethylbenzene degradation (map00642)
  Metabolic pathways (map01100)
  Microbial metabolism in diverse environments (map01120)

This enzyme is cis-dihydroethylcatechol dehydrogenase.
EC 1.3.1.66
Class: Oxidoreductases > Acting on the CH-CH group of donors > With NAD+ or NADP+ as acceptor
Systematic name: cis-1,2-dihydro-3-ethylcatechol:NAD+ oxidoreductase

Comment:
  Involved in the ethylbenzene degradation pathway in bacteria.

History:
  EC 1.3.1.66 created 2000

References:
  Gibson DT et al. Initial reactions in the oxidation of ethylbenzene by Pseudomonas putida. Biochemistry 12:1520-8 (1973) PMID:4699984
